Relations of Homo sapiens PCDH7 in Comparative Toxicogenomics Database, through Pathway Commons
Gene-to-gene relations here were derived automatically, often by joining two papers through a shared chemical. They need not mean that one gene acts on the other.

PCDH7 has its expression controlled by ESR2 [PMID 19059307]; NOG [PMID 27188386]; TGFB1 [PMID 30165855].
PCDH7 is affected by 17beta-estradiol [PMID 20660070, 21185374, 30165855, 31614463]; 2,3,7,8-tetrachlorodibenzodioxine [PMID 16120747, 19933214, 21296121, 32109520, 33387578]; Aflatoxin B2 alpha [PMID 30157460]; CGP 52608 [PMID 28238834]; Copper [PMID 20971185]; FR900359 [PMID 37730182]; Lactic Acid [PMID 30851411]; Manganese [PMID 17175027]; N(alpha)-methyl-L-tryptophan [PMID 31054353]; N-methyl-N'-nitro-N-nitrosoguanidine [PMID 12634122]; NS-398 [PMID 11494140]; S-(1,2-dichlorovinyl)-L-cysteine [PMID 33725128]; aflatoxin B1 [PMID 20106945, 30157460]; aflatoxin M1 [PMID 30928695]; all-trans-retinoic acid [PMID 23724009]; amiodarone [PMID 19774075]; aristolochic acid A [PMID 33212167]; arsenite(3-) [PMID 23974009]; belinostat [PMID 27188386]; benzo[a]pyrene [PMID 27901495, 30157460]; benzo[a]pyrene diol epoxide I [PMID 19150397]; bisphenol A [PMID 25181051, 29275510, 31601247]; calcitriol [PMID 16002434]; cisplatin [PMID 21603599]; cyclosporin A [PMID 20106945].
PCDH7 is affected by cytarabine [PMID 21198554]; diazinon [PMID 22964155]; dorsomorphin [PMID 27188386]; fulvestrant [PMID 31601247]; levonorgestrel [PMID 19074003]; manganese(II) chloride [PMID 17175027]; methotrexate [PMID 24449571]; methylarsonous acid [PMID 23487506]; methylisothiazolinone [PMID 31629900]; methylmercury chloride [PMID 23179753, 28001369]; mono(2-ethylhexyl) phthalate [PMID 36695872]; nickel atom [PMID 24768652, 25583101]; panobinostat [PMID 26272509, 27188386]; phenylmercury acetate [PMID 26272509, 27188386]; progesterone [PMID 20660070]; raloxifene hydrochloride [PMID 19059307]; silicon dioxide [PMID 25351596]; sodium arsenite [PMID 28595984, 29319823, 34032870]; tamoxifen [PMID 19059307]; testosterone undecanoate [PMID 19074003]; trichostatin A [PMID 24935251, 26272509, 27188386]; tungsten molecular entity [PMID 28666766]; valproic acid [PMID 23179753, 24935251, 25192806, 26272509, 27188386, 28001369 and 3 more]; vorinostat [PMID 26272509].
PCDH7 is in a complex with RORA.